# RAET1G
Organism: Homo sapiens
Identifier: Q6H3X3
Protein name: UL-16 binding protein 5

Regulation collected from pathway and interaction resources:
1. KLRK1 (NKG2-D type II integral membrane protein) acts on RAET1G [Cellinker, HPRD, IntAct; PMID 23679194, 15240696, 19424970, 19658097]
2. NR1I2 (Nuclear receptor subfamily 1 group I member 2) induces transcription of RAET1G [HTRI, HTRIdb, DoRothEA confidence D; PMID 19129222]

Intercellular roles and location: adhesion, cell adhesion, cell surface, cell surface ligand, ecm, extracellular, intracellular, ligand, plasma membrane, plasma membrane transmembrane, receptor, secreted, transmembrane, transmembrane predicted